Emerging functions of amphiregulin in orchestrating immunity, inflammation and tissue repair
Emerging functions of amphiregulin in orchestrating immunity, inflammation and tissue repair. Dietmar M.W. Zaiss, et al. Immunity. ;42(2):216-226. PMC4792035, F1

The EGFR is a growth factor receptor well known for its capacity to induce mitogenic stimuli. Nevertheless, it is also well established that the EGFR is important for the differentiation of specific cell types. In recent years it has been revealed that binding characteristics of EGF ligands and qualitative differences in signaling downstream of the receptor dictate the dynamics of gene expression and the fate of recipient cells. Sustained signals downstream of the receptor induces stable ERK activation and leads to growth arrest and cell differentiation, while an oscillating signal downstream of the receptor induces a repetitive activation and inactivation of ERK, leading to proliferation of the target cell. AREG is distinct from most other EGF-like growth factors in that it can not only induce a mitogenic signal but can also induce cell differentiation. This is explained by a single amino acid difference in the receptor-binding domain, which decreases the stability of the AREG-EGFR. Such interaction fails to induce receptor internalization and enables AREG to induce a sustained signal downstream of the receptor. In contrast, most other EGFR ligands, such as EGF, TGFα or HB-EGF, bind EGFR with high affinity and thereby induce internalization and degradation of the receptor, and induce negative feedback loops within the MAP-kinase signaling cascade. This activation and termination of an induced signal by the high-affinity ligands of the EGFR in effect lead to a ligand-specific oscillation of the MAP-kinase signaling pathway and thus a mitogenic signal in the recipient cell.

Possible Homo sapiens genes, matched automatically to the figure's text: AREG, EGF, BTC, TGFA, HBEGF, EGFR
Possible Mus musculus genes, matched automatically to the figure's text: Areg, Egf, Btc, Tgfa, Hbegf, Egfr, ras
